AKT3 (v-akt murine thymoma viral oncogene homolog 3 (protein kinase B, gamma))
Signalling relations curated in SPIKE. Organism: Homo sapiens.

Member of: Akt (family)
Upstream: MIR122 inhibits (-) AKT3. Luciferase activity assay [Tsai 2009, PMID 19296470]
Upstream: TCL1A activates (+) AKT3 by physical interaction [Laine 2002, PMID 11707444]
Upstream: PDK2 activates (+) AKT3 by phosphorylation [Hodgkinson 2002, PMID 12162751]
Upstream: ATM regulates (effect not stated) AKT3 by phosphorylation [Matsuoka 2007, PMID 17525332]
Downstream: AKT3 inhibits (-) AKT1S1 by phosphorylation [Madhunapantula 2007, PMID 17440074]
Interacts with: CDC37 (Y2H) [PMID 17145710]; PRKCZ (Y2H) [PMID 12162751]; TCL1A (Y2H) [PMID 11707444]; CASP3 [PMID 17544405]